SNARE complex (Rtn1, Stx1a, Stx1b, Stx7, Stx13, Vamp2)
Organism: Rattus norvegicus
Source: CORUM 5.0

Subunits:
- Rtn1
- Stx12
- Stx1a
- Stx1b
- Stx7
- Vamp2